MNXR159018: (R)-2,3-Dihydroxy-3-methylbutanoate:NADP+ oxidoreductase

Reaction: 2-Oxo-3-hydroxyisovalerate + NADPH = NADP(+) + (2R)-2,3-dihydroxy-3-methylbutanoate
Not balanced or not checked.
Compounds:
- 2-Oxo-3-hydroxyisovalerate (MNXM1091741; biggM:33hmeoxobut)
- NADPH (MNXM738702; chebi:57783), C21H26N7O17P3, charge -4, SMILES NC(=O)C1=CN([C@@H]2O[C@H](COP(=O)([O-])OP(=O)([O-])OC[C@H]3O[C@@H](N4C=NC5=C4N=CN=C5N)[C@H](OP(=O)([O-])[O-])[C@@H]3O)[C@@H](O)[C@H]2O)C=CC1
- NADP(+) (MNXM5; chebi:58349), C21H25N7O17P3, charge -3, SMILES NC(=O)C1=CC=C[N+]([C@@H]2O[C@H](COP(=O)([O-])OP(=O)([O-])OC[C@H]3O[C@@H](N4C=NC5=C4N=CN=C5N)[C@H](OP(=O)([O-])[O-])[C@@H]3O)[C@@H](O)[C@H]2O)=C1
- (2R)-2,3-dihydroxy-3-methylbutanoate (MNXM734; chebi:49072), C5H9O4, charge -1, SMILES CC(C)(O)[C@@H](O)C(=O)[O-]

The same reaction in each source database:
- BiGG KARA4 ((R)-2,3-Dihydroxy-3-methylbutanoate:NADP+ oxidoreductase): H+ + Nicotinamide adenine dinucleotide phosphate - reduced + 2-Oxo-3-hydroxyisovalerate = (R)-2,3-Dihydroxy-3-methylbutanoate + Nicotinamide adenine dinucleotide phosphate
